Compound: Tralkoxydim
KEGG compound C18769

## Properties
* Formula: C20H27NO3
* Exact mass: 329.1991
* Mol weight: 329.4333

## Classification
* Pesticides > Pesticides > Herbicides > Cyclohexene oxime herbicides

## Cross-references
* CAS: 87820-88-0
* PubChem: 124489443
* ChEBI: 81948
